EC 3.4.11.24: aminopeptidase S (BRENDA) (part 3 of 3)

kcat/KM:
- 0.0005 mM-1 s-1 for bis(4-nitrophenyl) phosphate (in presence of Mn-Ni-hetero-dinuclear aminopeptidase); Streptomyces griseus [Ercan 2010]
- 0.00094 mM-1 s-1 for bis(4-nitrophenyl) phosphate (in presence of NNi-Ni-homo-dinuclear aminopeptidase); Streptomyces griseus [Ercan 2010]
- 0.00142 mM-1 s-1 for bis(4-nitrophenyl) phosphate (in presence of Mn-Cd-hetero-dinuclear aminopeptidase); Streptomyces griseus [Ercan 2010]
- 0.0044 mM-1 s-1 for bis(4-nitrophenyl) phosphate (in presence of Cd-Cd-homo-dinuclear aminopeptidase); Streptomyces griseus [Ercan 2010]
- 0.00467 mM-1 s-1 for bis(4-nitrophenyl) phosphate (in presence of Mn-Mn-homo-dinuclear aminopeptidase); Streptomyces griseus [Ercan 2010]
- 0.022 mM-1 s-1 for bis(4-nitrophenyl) phosphate (in presence of Mn-Co-hetero-dinuclear aminopeptidase); Streptomyces griseus [Ercan 2010]
- 0.027 mM-1 s-1 for bis(4-nitrophenyl) phosphate (in presence of Mn-Zn-hetero-dinuclear aminopeptidase); Streptomyces griseus [Ercan 2010]
- 0.078 mM-1 s-1 for bis(4-nitrophenyl) phosphate (in presence of Co-Co-homo-dinuclear aminopeptidase); Streptomyces griseus [Ercan 2010]
- 0.1 mM-1 s-1 for bis(4-nitrophenyl) phosphate (in presence of Zn-Zn-homo-dinuclear aminopeptidase); Streptomyces griseus [Ercan 2010]
- 18.9 mM-1 s-1 for Leu-4-nitroanilide (in presence of Ni-Ni-homo-dinuclear aminopeptidase); Streptomyces griseus [Ercan 2010]
- 20.9 mM-1 s-1 for Leu-4-nitroanilide (in presence of Mn-Ni-hetero-dinuclear aminopeptidase); Streptomyces griseus [Ercan 2010]
- 249 mM-1 s-1 for Leu-4-nitroanilide (in presence of Mn-Co-hetero-dinuclear aminopeptidase); Streptomyces griseus [Ercan 2010]
- 28 mM-1 s-1 for Leu-4-nitroanilide (in presence of Mn-Zn-hetero-dinuclear aminopeptidase); Streptomyces griseus [Ercan 2010]
- 30.9 mM-1 s-1 for Leu-4-nitroanilide (in presence of Zn-Zn-homo-dinuclear aminopeptidase); Streptomyces griseus [Ercan 2010]
- 31.4 mM-1 s-1 for Leu-4-nitroanilide (in presence of Mn-Mn-homo-dinuclear aminopeptidase); Streptomyces griseus [Ercan 2010]
- 441 mM-1 s-1 for Leu-4-nitroanilide (in presence of Co-Co-homo-dinuclear aminopeptidase); Streptomyces griseus [Ercan 2010]
- 7.89 mM-1 s-1 for Leu-4-nitroanilide (in presence of Cd-Cd-homo-dinuclear aminopeptidase); Streptomyces griseus [Ercan 2010]
- 7.89 mM-1 s-1 for Leu-4-nitroanilide (in presence of Mn-Cd-hetero-dinuclear aminopeptidase); Streptomyces griseus [Ercan 2010]

Specific activity:
- recombinant wild-type and mutant enzymes, overview; Streptomyces griseus [Arima 2006]
- 0.0016 µmol/min/mg (Ni2+-enzyme, substrate 4-nitrophenyl phenylphosphonate); Streptomyces sp. [Ercan 2000]
- 0.0016 µmol/min/mg (Ni2+-enzyme, substrate bis(4-nitrophenyl) phosphate); Streptomyces sp. [Ercan 2000]
- 0.0017 µmol/min/mg (Zn2+-enzyme, substrate 4-nitrophenyl phenylphosphonate); Streptomyces sp. [Ercan 2000]
- 0.0033 µmol/min/mg (Mn2+-enzyme, substrate 4-nitrophenyl phenylphosphonate); Streptomyces sp. [Ercan 2000]
- 0.0048 µmol/min/mg (Co2+-enzyme, substrate 4-nitrophenyl phenylphosphonate); Streptomyces sp. [Ercan 2000]
- 0.0078 µmol/min/mg (Cd2+-enzyme, substrate bis(4-nitrophenyl) phosphate); Streptomyces sp. [Ercan 2000]
- 0.0097 µmol/min/mg (Cd2+-enzyme, substrate 4-nitrophenyl phenylphosphonate); Streptomyces sp. [Ercan 2000]
- 0.02 µmol/min/mg (substrate beta-Ala-4-nitroanilide); Streptomyces thermocyaneoviolaceus [Arima 2010b]
- 0.031 µmol/min/mg (Mn2+-enzyme, substrate bis(4-nitrophenyl) phosphate); Streptomyces sp. [Ercan 2000]
- 0.136 µmol/min/mg (Co2+-enzyme, substrate bis(4-nitrophenyl) phosphate); Streptomyces sp. [Ercan 2000]
- 0.158 µmol/min/mg (Zn2+-enzyme, substrate bis(4-nitrophenyl) phosphate); Streptomyces sp. [Ercan 2000]
- 1244 µmol/min/mg (substrate L-Ala-4-nitroanilide); Streptomyces thermocyaneoviolaceus [Arima 2010b]
- 306 µmol/min/mg (purified API); Streptomyces griseus [Spungin 1989]
- 317 µmol/min/mg (purified APII); Streptomyces griseus [Spungin 1989]
- 38.4 µmol/min/mg (substrate L-Phe-4-nitroanilide); Streptomyces thermocyaneoviolaceus [Arima 2010b]
- 4.05 µmol/min/mg; Saccharomyces cerevisiae [Herrera-Camacho 2000]
- 461 µmol/min/mg (purified API in presence of 1 mM CaCl2); Streptomyces griseus [Spungin 1989]
- 5.13 µmol/min/mg (substrate L-Pro-4-nitroanilide); Streptomyces thermocyaneoviolaceus [Arima 2010b]
- 625.1 µmol/min/mg (purified enzyme); Streptomyces griseus [Ni 2003]
- 625.1 µmol/min/mg (purified recombinant enzyme); Streptomyces griseus [Ni 2003]
- 830 µmol/min/mg (purified recombinant wild-type enzyme); Streptomyces griseus [Fundoiano-Hershcovitz 2004]

Localisation:
- extracellular; Streptomyces griseus [Gilboa 2000, Ni 2003, Jankiewicz 2003]
- extracellular (excretion); Streptomyces griseus [Almog 1993]
- intracellular; Streptomyces griseus [Jankiewicz 2003]

Source tissue:
- commercial preparation (pronase preparation, containing no prolidase acivity); Streptomyces griseus [Vosbeck 1975]
- commercial preparation (protease type XIV i.e. pronase E, a protease mixture form Streptomyces griseus); Streptomyces griseus [Spungin 1989, Ben-Meir 1993, Papir 1998, Almog 1993]
- commercial product (protease type XIV i.e. pronase E, a protease mixture form Streptomyces griseus); Streptomyces griseus [Maras 1996, Greenblatt 1997]

Variants:
- alteration of leucine aminopeptidase to phenylalanine aminopeptidase by site-directed mutagenesis; Streptomyces septatus [Arima 2005]
- construction of chimeric enzymes from the enzymes of Streptomyces griseus and Streptomyces septatus by DNA in vivo shuffling and site-directed mutagenesis for calcium activation and binding studies, overview; Streptomyces griseus [Arima 2006]
- D3A/D262G (site-directed mutagenesis, the mutant shows increased activity compared to the wild-type enzyme); Streptomyces griseus [Arima 2006]
- E131 (site-directed mutagenesis, the mutant enzyme shows reduced activity compared to the wild-type enzyme); Streptomyces griseus [Fundoiano-Hershcovitz 2004]
- E131D a general acid-base mutant, thermodynamic parameters for the reaction are similar to the wild-type enzyme, but the kcat of the mutant is 4fold reduced, while the activation energy is elevated compared to the wild-type enzyme; Streptomyces griseus [Hershcovitz 2007]
- E196A (site-directed mutagenesis, the mutant shows reduced activity compared to the wild-type enzyme); Streptomyces griseus [Arima 2006]
- F221A (site-directed mutagenesis, the mutant shows altered substrate specificity compared to the wild-type enzyme); Streptomyces septatus [Arima 2005]
- F221G (site-directed mutagenesis, the mutant shows altered substrate specificity compared to the wild-type enzyme); Streptomyces septatus [Arima 2005]
- F221S (site-directed mutagenesis, the mutant shows altered substrate specificity compared to the wild-type enzyme); Streptomyces septatus [Arima 2005]
- S502C (mutant without aminopeptidase activity but with peptide synthesis activity); Streptomyces thermocyaneoviolaceus [Usuki 2010]
- Y246 (site-directed mutagenesis, the mutant enzyme shows highly reduced activity compared to the wild-type enzyme); Streptomyces griseus [Fundoiano-Hershcovitz 2004]

Subunits:
- dimer (the enzyme forms an inactive dimer in the crystal with a large internal cavity with the active sites located at the opposing ends of the cavity essentially inaccessible from the outside); Staphylococcus aureus [Odintsov 2005]
- hexamer (6 * 48000); Saccharomyces cerevisiae [Herrera-Camacho 2004]
- hexamer (6 * 48000, SDS-PAGE); Saccharomyces cerevisiae [Herrera-Camacho 2000]
- monomer (1 * 29723, amino acid sequence determination); Streptomyces griseus [Maras 1996]
- monomer (1 * 29728-29731, mass spectrometry); Streptomyces griseus [Papir 1998]
- monomer (1 * 30000); Streptomyces griseus [Gilboa 2000]
- monomer (1 * 30000, crystal structure determination); Streptomyces griseus [Almog 1993]
- monomer (1 * 30800, recombinant enzyme, SDS-PAGE); Streptomyces griseus [Ni 2003]
- monomer (1 * 33000, API, SDS-PAGE, 1 * 34000, APII, SDS-PAGE); Streptomyces griseus [Spungin 1989]
- monomer 1 * 30000; Streptomyces griseus [Hershcovitz 2007]

Molecular weight:
- enzymes are retarded on the Superose gel; Streptomyces griseus [Spungin 1989]
- extracellular enzymes show a low MW of 20-30 kDa; Streptomyces griseus [Jankiewicz 2003]
- 21000 Da (API, gel filtration); Streptomyces griseus [Spungin 1989]
- 22500 Da (APII, gel filtration); Streptomyces griseus [Spungin 1989]
- 26800 Da (recombinant enzyme, gel filtration); Streptomyces griseus [Ni 2003]
- 29000-29730 Da (native PAGE and mass spectrometry); Streptomyces griseus [Papir 1998]
- 290000 Da; Saccharomyces cerevisiae [Herrera-Camacho 2004]
- 290000 Da (gel filtration); Saccharomyces cerevisiae [Herrera-Camacho 2000]
- 29720 Da (amino acid sequence determination); Streptomyces griseus [Maras 1996]
- 29723 Da (1 * 29723, amino acid sequence determination); Streptomyces griseus [Maras 1996]
- 30000 1 * 30000; Streptomyces griseus [Hershcovitz 2007]
- 30000 Da (1 * 30000); Streptomyces griseus [Gilboa 2000]
- 30000 Da (crystal structure determination); Streptomyces griseus [Almog 1993]
- 30800 Da (1 * 30800, recombinant enzyme, SDS-PAGE); Streptomyces griseus [Ni 2003]
- 33000 Da (1 * 33000, API, SDS-PAGE, 1 * 34000, APII, SDS-PAGE); Streptomyces griseus [Spungin 1989]
- 34000 Da (1 * 33000, API, SDS-PAGE, 1 * 34000, APII, SDS-PAGE); Streptomyces griseus [Spungin 1989]
- 48000 Da (6 * 48000); Saccharomyces cerevisiae [Herrera-Camacho 2004]
- 48000 Da (6 * 48000, SDS-PAGE); Saccharomyces cerevisiae [Herrera-Camacho 2000]

pH optimum:
- 7; Saccharomyces cerevisiae [Herrera-Camacho 2004, Herrera-Camacho 2000]
- 7.8 (assay at); Streptomyces griseus [Ni 2003]
- 8 (assay at); Streptomyces griseus, Streptomyces septatus, Streptomyces sp. [Spungin 1989, Ben-Meir 1993, Vosbeck 1975, Ni 2003, Arima 2005, Ercan 2000, Fundoiano-Hershcovitz 2004, Arima 2006, Ercan 2006]
- 8.4 (about); Streptomyces griseus [Gilboa 2001]
- 8.5; Streptomyces griseus, Streptomyces septatus [Arima 2004]
- 9; Streptomyces griseus [Ercan 2010]

pH range:
- pH profile; Streptomyces griseus, Streptomyces septatus [Arima 2004]
- 4-10 (bell-shaped pH-profile); Streptomyces griseus [Ercan 2006]
- 6-8 (pH 6: about 55% of maximal activity, pH 11: about 35% of maximal activity); Saccharomyces cerevisiae [Herrera-Camacho 2000]

Temperature optimum:
- 22 °C (assay at); Streptomyces griseus [Vosbeck 1975]
- 24 °C (assay at); Streptomyces griseus [Ni 2003]
- 25 °C (assay at); Streptomyces griseus [Spungin 1989]
- 30 °C (assay at); Streptomyces griseus [Ben-Meir 1993, Fundoiano-Hershcovitz 2004, Ercan 2006, Ercan 2010]
- 30 °C (assay at, substrate bis(4-nitrophenyl) phosphate); Streptomyces sp. [Ercan 2000]
- 37 °C (assay at); Streptomyces griseus, Streptomyces septatus, Staphylococcus aureus [Ni 2003, Arima 2005, Odintsov 2005, Arima 2006]
- 50 °C (assay at, substrate 4-nitrophenyl phenylphosphonate); Streptomyces sp. [Ercan 2000]
- 65 °C (in absence of Ca2+); Streptomyces griseus [Arima 2004]
- 75 °C; Streptomyces septatus [Arima 2004]
- 75 °C (in presence of Ca2+); Streptomyces griseus [Arima 2004]

Temperature range:
- 20-60 °C; Streptomyces griseus [Ercan 2006]
- 30-75 °C (in absence of Ca2+); Streptomyces griseus [Arima 2004]
- 30-90 °C; Streptomyces septatus [Arima 2004]
- 30-90 °C (in presence of Ca2+); Streptomyces griseus [Arima 2004]

pI:
- 5.2 (isoelectric focusing); Streptomyces griseus [Ni 2003]
- 5.2 (recombinant enzyme, isoelectric focusing and amino acid sequence calculation); Streptomyces griseus [Ni 2003]

Thermal stability:
- the enzyme is heat-stable; Streptomyces griseus [Gilboa 2000]
- 40-60 °C (30 min, recombinant enzyme, stable); Streptomyces septatus [Arima 2004]
- 50 °C (20 min, stable); Streptomyces griseus [Fundoiano-Hershcovitz 2004]
- 69 °C (recombinant enzyme, stable at for at least 1 h); Streptomyces griseus [Ni 2003]
- 69 °C (stable during heating for 5 h at 69°C as part of the purification process); Streptomyces griseus [Spungin 1989]
- 70 °C (30 min, 50% loss of activity, in absence of Ca2+); Streptomyces griseus [Arima 2004]
- 70 °C (stable at); Streptomyces griseus [Papir 1998]
- 75 °C (rate constant for inactivation Kin is 0.00028/s in absence of Ca2+, and 0.000025/s in presence of Ca2+); Streptomyces griseus [Papir 1998]
- 78 °C (30 min, recombinant enzyme, 50% loss of activity); Streptomyces septatus [Arima 2004]
- 80 °C (30 min, 50% loss of activity, in presence of Ca2+); Streptomyces griseus [Arima 2004]
- 95 °C (enzyme inactivation after 30 min at 95°C); Streptomyces thermocyaneoviolaceus [Usuki 2010]

Stability:
- Ca2+ stabilizes; Streptomyces griseus [Papir 1998]

Storage:
- -20°C, liquid and freeze-dried, stable for at least 8 weeks, no loss of activity; Streptomyces griseus [Ni 2003]
- 4°C, 50% loss of activity after 4 days, 80% loss of activity after 8 days. Remains active for 2 months, when concentrated and kept in a suspension with 4 M ammonium sulfate in 20 mM MOPS/Tris, pH 7; Saccharomyces cerevisiae [Herrera-Camacho 2000]

Crystal structure:
- hanging drop vapour diffusion method, 18-25 mg/ml purified enzyme in 10 mM Tris-HCl, pH 8.0, 20 mM NaCl, 1 mM CaCl2, plus an equal volume of sodium acetate buffer at pH 5.0 to 6.0, 16-20% w/v polyethylene glycol 4000, suspended over 1 ml reservoir solution of sodium acetate, pH 5.0-6.0, 16-20% PEG 4000, 3-4 weeks, X-ray diffraction structure determination at 47.2 to 1.9 A resolution and analysis; Streptomyces griseus [Almog 1993]
- protein with or without bound Zn2+ or replaced with Hg2+, hanging drop vapour diffusion method, 20 mg/ml purified enzyme in 10 mM Tris-HCl, pH 8.0, 20 mM NaCl, 1 mM CaCl2, plus an equal volume of sodium acetate buffer at pH 5.0 to 6.0, 16-20% w/v polyethylene glycol 4000, suspended over 1 ml reservoir solution of sodium acetate, pH 5.0-6.0, 16-20% PEG 4000, 4-5 weeks to full size crystals, X-ray diffraction structure determination at 2.1 to 1.75 A resolution and analysis; Streptomyces griseus [Greenblatt 1997]
- purified enzyme complexed with L-methionine, L-phenylalanine, or L-leucine, hanging-drop vapour diffusion method, protein solution: 18 mg/ml protein, 10 mM Tris-HCl, pH 8.0, 20 mM NaCl, 6 mM CaCl2, 100 mM L-methionine or 200 mM L-leucine, plus equal volume of precipitant solution: 24% w/v PEG 4000, 0.1 M ammonium sulfate, equilibrated against 1 ml of reservoir precipitant solution, 3-4 days, cyrstals of enzyme complexed with L-Phe were precipitated with 0.1 M acetate buffer, pH 5.5 instead in the same procedure within 8-10 weeks, X-ray complex structure determination at 1.6 A resolution and analysis; Streptomyces griseus [Gilboa 2001]
- purified enzyme complexed with methionine, hanging-drop vapour diffusion method, protein solution: 18 mg/ml protein, 10 mM Tris-HCl, pH 8.0, 20 mM NaCl, 6 mM CaCl2, 0.1 M methionine, plus equal volume of precipitant solution: 24% w/v PEG 4000, 0.1 M ammonium sulfate, equilibrated against 1 ml reservoir of the precipitant solution, 3-4 days, X-ray diffraction structure determination at 1.53 A high resolution and analysis; Streptomyces griseus [Gilboa 2000]
- purified enzyme in complex with tryptophan or 4-iodo-L-phenylalanine, hanging drop vapour diffusion method, 18 mg/ml protein in 10 mM Tris-HCl, pH 8.0, 20 mM NaCl, 6 mM CaCl2, and 100 mM tryptophan or 2 mM 4-iodo-L-phenylalanine, equal volumes of protein and reservoir solution are mixed, the latter containing 18% w/v PEG 4000 and 0.1 M sodium acetate, pH 5.5, equilibration against 1 ml reservoir solution for 1 day, microseeding, 3-4 days, X-ray diffraction structure determination and analysis at 1.3 A resolution; Streptomyces griseus [Reiland 2004]
- purified native enzyme in complex with product analogous weak inhibiting amino acids phenylalanine, leucine, and methionine, hanging drop vapour diffusion method, 18 mg/ml protein in 10 mM Tris-HCl, pH 8.0, 20 mM NaCl, 6 mM CaCl2, and 100 mM L-methionine or 200 mM L-leucine, the precipitant solution contains 24% w/v PEG 4000 and 0.1 M ammonium sulfate, equilibration against 1 ml reservoir solution, microseeding, 3-4 days, with phenylalanine a protein solution containing 18 mg/ml protein, 10 mM Tris-HCl, pH 8.0, 20 mM NaCl, 6 mM CaCl2, and 100 mM Phe is mixed with a reservoir solution containing 18% w/v PEG 4000, and 0.1 M acetate buffer, pH 5.5, microseeding, 3-4 days, X-ray diffraction structure determination and analysis at 1.8 A, 1.7 A, and 1.53 A resolution, respectively, structure modelling; Streptomyces griseus [Gilboa 2000]
- purified recombinant enzyme, sitting drop vapour diffusion method, the reservoir solution contains 0.1 M HEPES/NaOH, pH 7.6, 2.0 M ammonium sulfate, and 2% PEG 400, 4 weeks, X-ray diffraction structure determination and analysis at 1.8 A resolution; Staphylococcus aureus [Odintsov 2005]

Cloning:
- DNA and amino acid sequence determination, subcloning and expression of the recombinant enzyme possessing a Asp70 and Asp184 residues in Escherichia coli strain BL21(DE3), the soluble enzyme is inducible by growth on 1 M sorbitol, optimization of the expression method; Streptomyces griseus [Fundoiano-Hershcovitz 2004]
- expression in Escherichia coli BL21; Streptomyces thermocyaneoviolaceus [Arima 2010a, Arima 2010b]
- expression in Streptomyces lividans by insertional cloning and protoplast transformation, the expression system contains the constitutive Streptomyces fradiae aph promoter; Streptomyces griseus [Ni 2003]
- expression of the His-tagged enzyme in Escherichia coli strain BL21(DE3); Staphylococcus aureus [Odintsov 2005]
- expression of wild-type and mutant enzymes in Escherichia coli strain BL21(DE3); Streptomyces septatus [Arima 2005]
- gene Sgap, DNA and amino acid sequence determination and analysis, overexpression as secreted enzyme in Escherichia coli; Streptomyces griseus [Arima 2004]
- gene Sgap, screening of 21 strains with strain NBRC12875 showing the highest activity; Streptomyces griseus [Arima 2006]
- gene SGAP, standard protoplast transformation and expression in Streptomyces lividans, excretion to the medium; Streptomyces griseus [Ni 2003]
- gene Ssap, genomic library screening, DNA and amino acid sequence determination and analysis, overexpression as secreted enzyme in Escherichia coli strain BL21(DE3); Streptomyces septatus [Arima 2004]

Purification:
- DEAE Sephacel column; Streptomyces griseus [Ercan 2010]
- from commercial product; Streptomyces griseus [Papir 1998, Almog 1993]
- from commercial product, 2 peaks API and APII, endopeptidase is eliminated; Streptomyces griseus [Spungin 1989]
- from commercial product, purification of the acetylated enzyme derivatives by DEAE cellulose chromatography; Streptomyces griseus [Vosbeck 1975]
- native enzyme by ion exchange chromatography, ammonium sulfate fractionation, and gel filtration, recombinant enzyme from Escherichia coli strain BL21(DE3) culture supernatant by ion exchange chromatography; Streptomyces septatus [Arima 2004]
- recombinant enzyme from Streptomyces lividans cells by diafiltration, hydrophobic interaction chromatography, and gel filtration to homogeneity; Streptomyces griseus [Ni 2003]
- recombinant from Streptomyces lividans cell culture medium, high purity, 19% recovery; Streptomyces griseus [Ni 2003]
- recombinant His-tagged enzyme from Escherichia coli strain BL21(DE3) by nickel affinity chromatography, and gel filtration; Staphylococcus aureus [Odintsov 2005]
- recombinant soluble wild-type and mutant enzymes 28fold from Escherichia coli strain BL21(DE3) by heat treatment for 20 min at 50°C and anion exchange chromatography; Streptomyces griseus [Fundoiano-Hershcovitz 2004]
- recombinant wild-type and mutant enzymes from Escherichia coli strain Bl21(DE3); Streptomyces septatus [Arima 2005]

Application:
- analysis (the enzyme is clinically important as a model for undestanding the structure and mechanism of action of other metallopeptidases); Streptomyces griseus [Arima 2006]
- biotechnology (enzyme is attractive for diverse applications, e.g. the processing of recombinant DNA proteins and fusion protein production due to its heat stability, high activity, and small size); Streptomyces griseus [Gilboa 2001]
- biotechnology (the enzyme is useful in many biotechnological applications e.g. in processing of recombinant DNA, proteins, and fusion protein products); Streptomyces griseus [Gilboa 2000]

Names used:
- aminolysin-S; Streptomyces thermocyaneoviolaceus [Usuki 2010]
- aminopeptidase S; Staphylococcus aureus [Odintsov 2005]
- aminopeptidase yscCo-II; Saccharomyces cerevisiae [Herrera-Camacho 2004, Herrera-Camacho 2000]
- AmpS; Staphylococcus aureus [Odintsov 2005]
- AP; Streptomyces griseus [Spungin 1989, Vosbeck 1975]
- APCo-II; Saccharomyces cerevisiae [Herrera-Camacho 2004, Herrera-Camacho 2000]
- bacterial leucine aminopeptidase; Streptomyces griseus [Jankiewicz 2003]
- dinuclear aminopeptidase; Streptomyces griseus [Hasselgren 2001, Ercan 2006, Ercan 2010]
- dizinc aminopeptidase; Streptomyces griseus [Ercan 2006]
- double-zinc aminopeptidase; Streptomyces griseus [Fundoiano-Hershcovitz 2004, Hershcovitz 2007]
- leucine aminopeptidase; Streptomyces septatus, Streptomyces griseus [Arima 2005, Arima 2006]
- M28.003 (Merops-ID); Streptomyces griseus [Gilboa 2000, Spungin 1989, Ben-Meir 1993, Maras 1996, Papir 1998, Vosbeck 1975, Almog 1993, Greenblatt 1997, Ni 2003, Gilboa 2001]
- S9 aminopeptidase; Streptomyces thermocyaneoviolaceus [Arima 2010a, Arima 2010b]
- S9AP-St; Streptomyces thermocyaneoviolaceus [Arima 2010a, Arima 2010b]
- SAP; Streptomyces griseus [Hasselgren 2001]
- SGAP; Streptomyces griseus [Gilboa 2000, Spungin 1989, Greenblatt 1997, Ni 2003, Gilboa 2001, Reiland 2004, Arima 2004, Fundoiano-Hershcovitz 2004, Arima 2006, Ercan 2006, Hershcovitz 2007, Ercan 2010]
- SGAPase; Streptomyces griseus [Almog 1993]
- SSAP; Streptomyces septatus [Arima 2005, Arima 2004]
- Streptomyces aminopeptidase; Streptomyces sp. [Ercan 2000]
- Streptomyces dinuclear aminopeptidase; Streptomyces sp. [Ercan 2000]
- Streptomyces griseus aminopeptidase; Streptomyces griseus [Gilboa 2000, Ni 2003, Reiland 2004]
- Streptomyces griseus leucine aminopeptidase; Streptomyces griseus [Arima 2006]
- transaminopeptidase; Streptomyces thermocyaneoviolaceus [Usuki 2010]

KM (mM):
- kinetics,enzyme-substrate interaction, overview; Streptomyces griseus [Hershcovitz 2007]

Temperature Range [°C]:
- 19 56; Streptomyces griseus [Hershcovitz 2007]

pH Optimum:
- 6.5 8 assay at; Streptomyces griseus [Hershcovitz 2007]

pH Range:
- a single proton transfer is involved in catalysis at pH 8.0, whereas two proton transfers are implicated at pH 6.5; Streptomyces griseus [Hershcovitz 2007]

Ki (mM):
- 11.4 fluoride pH 8.0; Streptomyces griseus [Hershcovitz 2007]

References:
[Gilboa 2000] Gilboa, R.; Greenblatt, H.M.; Perach, M.; Spungin-Bialik, A.; Lessel, U.; Wohlfahrt, G.; Schomburg, D.; Blumberg, S.; Shoham, G. Interactions of Streptomyces griseus aminopeptidase with a methionine product analogue: a structural study at 1.53 A resolution (2000), Acta Crystallogr. Sect. D, D56, 551-558.
[Spungin 1989] Spungin, A.; Blumberg, S. Streptomyces griseus aminopeptidase is a calcium-activated zinc metalloprotein. Purification and properties of the enzyme (1989), Eur. J. Biochem., 183, 471-477.
[Ben-Meir 1993] Ben-Meir, D.; Spungin, A.; Ashkenazi, R.; Blumberg, S. Specificity of Streptomyces griseus aminopeptidase and modulation of activity by divalent metal ion binding and substitution (1993), Eur. J. Biochem., 212, 107-112.
[Maras 1996] Maras, B.; Greenblatt, H.M.; Shoham, G.; Spungin-Bialik, A.; Blumberg, S.; Barra, D. Aminopeptidase from Streptomyces griseus: primary structure and comparison with other zinc-containing aminopeptidases (1996), Eur. J. Biochem., 236, 843-846.
[Papir 1998] Papir, G.; Spungin-Bialik, A.; Ben-Meir, D.; Fudim, E.; Gilboa, R.; Greenblatt, H.M.; Shoham, G.; Lessel, U.; Schomburg, D.; Ashkenazi, R.; Blumberg, S. Inhibition of Streptomyces griseus aminopeptidase and effects of calcium ions on catalysis and binding--comparisons with the homologous enzyme Aeromonas proteolytica aminopeptidase (1998), Eur. J. Biochem., 258, 313-319.
[Vosbeck 1975] Vosbeck, K.D.; Greenberg, B.D.; Awad, W.M., Jr. The proteolytic enzymes of the K-1 strain of Streptomyces griseus obtained from a commercial preparation (Pronase). Specificity and immobilization of aminopeptidase (1975), J. Biol. Chem., 250, 3981-3987.
[Almog 1993] Almog, O.; Greenblatt, H.M.; Spungin, A.; Ben-Meir, D.; Blumberg, S.; Shoham, G. Crystallization and preliminary crystallographic analysis of Streptomyces griseus aminopeptidase (1993), J. Mol. Biol., 230, 342-344.
[Greenblatt 1997] Greenblatt, H.M.; Almog, O.; Maras, B.; Spungin-Bialik, A.; Barra, D.; Blumberg, S.; Shoham, G. Streptomyces griseus aminopeptidase: X-ray crystallographic structure at 1.75 A resolution (1997), J. Mol. Biol., 265, 620-636.
[Ni 2003] Ni, S.X.; Cossar, D.; Man, A.; Norek, K.; Miller, D.; Kearse, C.; Tsvetnitsky, V. Purification and characterization of recombinant Streptomyces griseus aminopeptidase (2003), Protein Expr. Purif., 30, 62-68.
[Gilboa 2001] Gilboa, R.; Spungin-Bialik, A.; Wohlfahrt, G.; Schomburg, D.; Blumberg, S.; Shoham, G. Interactions of Streptomyces griseus aminopeptidase with amino acid reaction products and their implications toward a catalytic mechanism (2001), Proteins, 44, 490-504.
[Reiland 2004] Reiland, V.; Gilboa, R.; Spungin-Bialik, A.; Schomburg, D.; Shoham, Y.; Blumberg, S.; Shoham, G. Binding of inhibitory aromatic amino acids to Streptomyces griseus aminopeptidase (2004), Acta Crystallogr. Sect. D, 60, 1738-1746.
[Jankiewicz 2003] Jankiewicz, U.; Bielawski, W. The properties and functions of bacterial aminopeptidases (2003), Acta Microbiol. Pol., 52, 217-231.
[Arima 2005] Arima, J.; Uesugi, Y.; Iwabuchi, M.; Hatanaka, T. Alteration of leucine aminopeptidase from Streptomyces septatus TH-2 to phenylalanine aminopeptidase by site-directed mutagenesis (2005), Appl. Environ. Microbiol., 71, 7229-7235.
[Arima 2004] Arima, J.; Iwabuchi, M.; Hatanaka, T. Gene cloning and overproduction of an aminopeptidase from Streptomyces septatus TH-2, and comparison with a calcium-activated enzyme from Streptomyces griseus (2004), Biochem. Biophys. Res. Commun., 317, 531-538.
[Ercan 2000] Ercan, A.; Park, H.I.; Ming, L.J. Remarkable enhancement of the hydrolyses of phosphoesters by dinuclear centers: Streptomyces aminopeptidase as a 'natural model system' (2000), Chem. Commun. (Camb.), 1, 2501-2502.
[Fundoiano-Hershcovitz 2004] Fundoiano-Hershcovitz, Y.; Rabinovitch, L.; Langut, Y.; Reiland, V.; Shoham, G.; Shoham, Y. Identification of the catalytic residues in the double-zinc aminopeptidase from Streptomyces griseus (2004), FEBS Lett., 571, 192-196.
[Herrera-Camacho 2004] Herrera-Camacho, I.; Lopez-Garcia, A.; Millan-Perez-Pena, L. Aminopeptidase yscCO-II (2004), Handbook of proteolytic enzymes (Barrett, A. J. , Rawlings, N. D. , Woessner, J. F. , eds. ) Academic Press, 1, 1016-1017.
[Odintsov 2005] Odintsov, S.G.; Sabala, I.; Bourenkov, G.; Rybin, V.; Bochtler, M. Staphylococcus aureus aminopeptidase S is a founding member of a new peptidase clan (2005), J. Biol. Chem., 280, 27792-27799.
[Arima 2006] Arima, J.; Uesugi, Y.; Uraji, M.; Yatsushiro, S.; Tsuboi, S.; Iwabuchi, M.; Hatanaka, T. Modulation of Streptomyces leucine aminopeptidase by calcium: identification and functional analysis of key residues in activation and stabilization by calcium (2006), J. Biol. Chem., 281, 5885-5894.
[Hasselgren 2001] Hasselgren, C.; Park, H.I.; Ming, L.J. Metal ion binding and activation of Streptomyces griseus dinuclear aminopeptidase: cadmium(II) binding as a model (2001), J. Biol. Inorg. Chem., 6, 120-127.
[Herrera-Camacho 2000] Herrera-Camacho, I.; Morales-Monterrosas, R.; Quiroz-Alvarez, R. Aminopeptidase yscCo-II: a new cobalt-dependent aminopeptidase from yeast-purification and biochemical characterization (2000), Yeast, 16, 219-229.
[Ercan 2006] Ercan, A.; Park, H.I.; Ming, L.-J. A moonlighting dizinc aminopeptidase from Streptomyces griseus: mechanisms for peptide hydrolysis and the 4 x 1010-fold acceleration of the alternative phosphodiester hydrolysis (2006), Biochemistry, 45, 13779-13793.
[Hershcovitz 2007] Hershcovitz, Y.F.; Gilboa2, R.; Reiland, V.; Shoham, G.; Shoham, Y. Catalytic mechanism of SGAP, a double-zinc aminopeptidase from Streptomyces griseus (2007), FEBS J., 274, 3864-3876.
[Arima 2010a] Arima, J.; Morimoto, M.; Usuki, H.; Mori, N.; Hatanaka, T. The aminolysis reaction of streptomyces S9 aminopeptidase promotes the synthesis of diverse prolyl dipeptides (2010), Appl. Environ. Microbiol., 76, 4109-4112.
[Usuki 2010] Usuki, H.; Uesugi, Y.; Arima, J.; Yamamoto, Y.; Iwabuchi, M.; Hatanaka, T. Engineered transaminopeptidase, aminolysin-S for catalysis of peptide bond formation to give linear and cyclic dipeptides by one-pot reaction (2010), Chem. Commun. (Camb. ), 46, 580-582.
[Arima 2010b] Arima, J.; Morimoto, M.; Usuki, H.; Mori, N.; Hatanaka, T. Beta-alanyl peptide synthesis by Streptomyces S9 aminopeptidase (2010), J. Biotechnol., 147, 52-58.
[Ercan 2010] Ercan, A.; Tay, W.M.; Grossman, S.H.; Ming, L.J. Mechanistic role of each metal ion in Streptomyces dinuclear aminopeptidase: PEPTIDE hydrolysis and 7x10(10)-fold rate enhancement of phosphodiester hydrolysis (2010), J. Inorg. Biochem., 104, 19-29.